Riboflavin biosynthesis in Rhodococcus erythropolis (strain PR4 / NBRC 100887)

Class: Cofactor biosynthesis

Sub-pathway: 2-hydroxy-3-oxobutyl phosphate from D-ribulose 5-phosphate
Step 1 of 1: Riboflavin biosynthesis protein RibBA, gene ribBA (RER_30220), UniProt C0ZZE5, EC 4.1.99.12, 3.5.4.25
  D-ribulose 5-phosphate = (2S)-2-hydroxy-3-oxobutyl phosphate + formate + H(+) [RHEA:18457]
  GTP + 4 H2O = 2,5-diamino-6-hydroxy-4-(5-phosphoribosylamino)-pyrimidine + formate + 2 phosphate + 3 H(+) [RHEA:23704]
  Cofactors: Mg(2+), Mn(2+), Zn(2+)
  Function: Catalyzes the conversion of D-ribulose 5-phosphate to formate and 3,4-dihydroxy-2-butanone 4-phosphate.
  Function: Catalyzes the conversion of GTP to 2,5-diamino-6-ribosylamino-4(3H)-pyrimidinone 5'-phosphate (DARP), formate and pyrophosphate.
  Evidence for the pathway: by sequence model

Sub-pathway: 5-amino-6-(D-ribitylamino)uracil from GTP
Step 1 of 4: Riboflavin biosynthesis protein RibBA, gene ribBA (RER_30220), UniProt C0ZZE5, EC 4.1.99.12, 3.5.4.25
  D-ribulose 5-phosphate = (2S)-2-hydroxy-3-oxobutyl phosphate + formate + H(+) [RHEA:18457]
  GTP + 4 H2O = 2,5-diamino-6-hydroxy-4-(5-phosphoribosylamino)-pyrimidine + formate + 2 phosphate + 3 H(+) [RHEA:23704]
  Cofactors: Mg(2+), Mn(2+), Zn(2+)
  Function: Catalyzes the conversion of D-ribulose 5-phosphate to formate and 3,4-dihydroxy-2-butanone 4-phosphate.
  Function: Catalyzes the conversion of GTP to 2,5-diamino-6-ribosylamino-4(3H)-pyrimidinone 5'-phosphate (DARP), formate and pyrophosphate.
  Evidence for the pathway: by sequence model
